MNXR117707: 3-hydroxyacyl-CoA dehydrogenase

Reaction: NADH + H(+) + 3,24-dioxocholest-4-en-26-oyl-CoA = NAD(+) + 24-hydroxy-3-oxocholest-4-en-26-oyl-CoA
Mass and charge balanced.
Compounds:
- NADH (MNXM10; chebi:57945), C21H27N7O14P2, charge -2, SMILES NC(=O)C1=CN([C@@H]2O[C@H](COP(=O)([O-])OP(=O)([O-])OC[C@H]3O[C@@H](N4C=NC5=C4N=CN=C5N)[C@H](O)[C@@H]3O)[C@@H](O)[C@H]2O)C=CC1
- H(+) (MNXM1; mnx:PROTON), H, charge 1, SMILES [H+]
- 3,24-dioxocholest-4-en-26-oyl-CoA (MNXM8088; metacycM:CPD-13695), C48H70N7O19P3S, charge -4, SMILES CC(C(=O)CC[C@@H](C)[C@H]1CC[C@H]2[C@@H]3CCC4=CC(=O)CC[C@]4(C)[C@H]3CC[C@]12C)C(=O)SCCNC(=O)CCNC(=O)[C@H](O)C(C)(C)COP(=O)([O-])OP(=O)([O-])OC[C@H]1O[C@@H](N2C=NC3=C2N=CN=C3N)[C@H](O)[C@@H]1OP(=O)([O-])[O-]
- NAD(+) (MNXM8; chebi:57540), C21H26N7O14P2, charge -1, SMILES NC(=O)C1=CC=C[N+]([C@@H]2O[C@H](COP(=O)([O-])OP(=O)([O-])OC[C@H]3O[C@@H](N4C=NC5=C4N=CN=C5N)[C@H](O)[C@@H]3O)[C@@H](O)[C@H]2O)=C1
- 24-hydroxy-3-oxocholest-4-en-26-oyl-CoA (MNXM9919; metacycM:CPD-13694), C48H72N7O19P3S, charge -4, SMILES CC(C(=O)SCCNC(=O)CCNC(=O)[C@H](O)C(C)(C)COP(=O)([O-])OP(=O)([O-])OC[C@H]1O[C@@H](N2C=NC3=C2N=CN=C3N)[C@H](O)[C@@H]1OP(=O)([O-])[O-])C(O)CC[C@@H](C)[C@H]1CC[C@H]2[C@@H]3CCC4=CC(=O)CC[C@]4(C)[C@H]3CC[C@]12C
EC numbers: 1.1.1.35 (3-hydroxyacyl-CoA dehydrogenase)

The same reaction in each source database:
- MetaCyc RXN-12705: 24-hydroxy-3-oxocholest-4-en-26-oyl-CoA + NAD+ => 3,24-dioxocholest-4-en-26-oyl-CoA + NADH + H+
- ModelSEED rxn23121 (3-hydroxyacyl-CoA dehydrogenase; RXN-12705.c): NAD + 24-hydroxy-3-oxocholest-4-en-26-oyl-CoA = NADH + H+ + 3,24-dioxocholest-4-en-26-oyl-CoA
